Pathway: (R)-pantothenate biosynthesis
Organism: Polaromonas naphthalenivorans (strain CJ2)

Class: Cofactor biosynthesis

Sub-pathway: (R)-pantoate from 3-methyl-2-oxobutanoate
Step 1 of 2: 3-methyl-2-oxobutanoate hydroxymethyltransferase, gene panB (Pnap_0934), UniProt A1VKS3, EC 2.1.2.11
  (6R)-5,10-methylene-5,6,7,8-tetrahydrofolate + 3-methyl-2-oxobutanoate + H2O = 2-dehydropantoate + (6S)-5,6,7,8-tetrahydrofolate [RHEA:11824]
  Cofactors: Mg(2+)
  Location: Cytoplasm
  Function: Catalyzes the reversible reaction in which hydroxymethyl group from 5,10-methylenetetrahydrofolate is transferred onto alpha-ketoisovalerate to form ketopantoate.
  Evidence for the pathway: by sequence model

Sub-pathway: beta-alanine from L-aspartate
Step 1 of 1: Aspartate 1-decarboxylase, gene panD (Pnap_0936), UniProt A1VKS5, EC 4.1.1.11
  L-aspartate + H(+) = beta-alanine + CO2 [RHEA:19497]
  Cofactors: pyruvate
  Location: Cytoplasm
  Evidence for the pathway: by sequence model

Sub-pathway: (R)-pantothenate from (R)-pantoate and beta-alanine
Step 1 of 1: Pantothenate synthetase, gene panC (Pnap_0933), UniProt A1VKS2, EC 6.3.2.1
  (R)-pantoate + beta-alanine + ATP = (R)-pantothenate + AMP + diphosphate + H(+) [RHEA:10912]
  Location: Cytoplasm
  Evidence for the pathway: by sequence model
